SynGO synapse annotation of Rmdn3
Organism: Rattus norvegicus
Type: Gene Ontology causal activity model
Rationale: protein tyrosine phosphatase-interacting protein 51 (PTPIP51, gene RMDN3) is a known mitochondrial membrane protein (PMID:26899735). Figure 1: SIM super-resolution microscopy of cultured rat hippocampal neurons showed PTPIP51 localized to the presynaptic compartment (identified by immunostaining for axons with phosphorylated NFH and synaptophysin). Figure 1e: VAPB and PTPIP51 are present in synaptoneurosome biochemical fractions prepared from rat brain.. Experimental description: M&M: "Hippocampal neurons were obtained from embryonic day 18 rat embryos and cultured in Neurobasal medium ..." antibody: "Rabbit and rat antibodies to VAPB and PTPIP51 were as described [9]. PMID:22131369 Rabbit anti-PTPIP51 and chicken anti-MAP 2 were from Gentex."

Annotated activities:
1. activity of Rmdn3 [cell fractionation, cell-based assay, immunodetection assay, qualitative western immunoblotting, super-resolution microscopy: PMID 30841933]
   occurs in: presynapse (part of glutamatergic synapse (part of hippocampal formation)) [PMID 30841933]

Gene products: Rmdn3